1-deoxy-D-xylulose 5-phosphate biosynthesis in Bacillus cereus (strain G9842)

Class: Metabolic intermediate biosynthesis

Sub-pathway: 1-deoxy-D-xylulose 5-phosphate from D-glyceraldehyde 3-phosphate and pyruvate
Step 1 of 1: 1-deoxy-D-xylulose-5-phosphate synthase, gene dxs (BCG9842_B0947), UniProt B7IXG8, EC 2.2.1.7
  D-glyceraldehyde 3-phosphate + pyruvate + H(+) = 1-deoxy-D-xylulose 5-phosphate + CO2 [RHEA:12605]
  Cofactors: Mg(2+), thiamine diphosphate
  Evidence for the pathway: by sequence model
